# 645903: reactions of human microbiome metabolites

Source: MiMeDB, the Microbial Metabolites Database

## Reactions (main precursor => main product)
Adenosine triphosphate => Acetyl-CoA; enzyme: ATP-Citrate Lyase; type: citric acid cycle, among them Actinomyces naeslundii, Actinomyces oris, amyloliquefaciens, Bacillus amyloliquefaciens, Bacillus atrophaeus, Bacillus endophyticus, Bacillus flexus, Bacillus licheniformis, Bacillus megaterium, Bacillus mojavensis, Bacillus nealsonii, Bacillus sonorensis, Bacillus subtilis, Bacillus vallismortis, Burkholderia cepacia, acetobutylicum, Leuconostoc gelidum, Paenibacillus graminis, Tatumella ptyseos, Tropheryma whipplei, Actinomyces viscosus; source KEGG; VMH